Organism: Bacteria and Archaea
Source: COG database 2024

Orthologous groups:
- TatC: Twin-arginine protein secretion pathway component TatC (COG0805; category intracellular trafficking, secretion, and vesicular transport; PDB 4B4A)
- TatA: Twin-arginine protein secretion pathway components TatA, TatB, TatE (COG1826; category intracellular trafficking, secretion, and vesicular transport; PDB 2L16)

Pathway or functional system: Tat pathway
